Caption: Biosynthetic pathway of sphingolipids in mammalian cells.
Paper: Intracellular trafficking of ceramide by ceramide transfer protein. Kentaro Hanada. Proc Jpn Acad Ser B Phys Biol Sci. 2010 Apr;86(4):426-437. PMC3417804, F1
Pathway figure: Biosynthetic pathway of sphingolipids in mammalian cells
